cyclic-di-GMP phosphodiesterase, flagellum assembly factor TipF
KEGG ortholog K13593
Symbol: tipF

[Pathways]
- Cell cycle - Caulobacter (map04112)

[Cross-references]
- COG: COG2200

[References]
- Hengge R. Principles of c-di-GMP signalling in bacteria. Nat Rev Microbiol 7:263-73 (2009) doi:10.1038/nrmicro2109
- Huitema E et al. Bacterial birth scar proteins mark future flagellum assembly site. Cell 124:1025-37 (2006) doi:10.1016/j.cell.2006.01.019
